A compound

Properties:
  Formula: C12H6F2N2O2
  Exact mass: 248.0397
  Mol weight: 248.18

Classification:
  Pesticides > Pesticides > Fungicides > Others

The compound described above: Fludioxonil
KEGG compound C18462

Cross-references:
  CAS: 131341-86-1
  PubChem: 124489136
  ChEBI: 81763
